Caption: Comparison in the metabolism pathway between normal cells and neoplastic cells.
Paper: Severe Metabolic Acidemia in a Patient with Aleukemic Leukemia. Moutaz Ghrewati, et al. Case Rep Nephrol. 2018;2018:1019034. PMC6276439, F3
Pathway figure: Comparison in the metabolism pathway between normal cells and neoplastic cells
